Regulon: Bll2166 regulon
Species: Bradyrhizobium sp. BTAi1
Database: RegPrecise 3
Regulator family: LysR
Regulator locus tag: BBta_3266
Regulog: Bll2166 - Rhizobiales
Regulator type: Transcription factor
Size: 10 genes in 2 operons
Method: comparative genomics reconstruction; positions are relative to the first gene's start codon

Regulated operons:
Operon blr2167-tktA-tktB-blr2170-blr2171-BBta_3272-BBta_3273-BBta_3274-BBta_3275
  Site: AGTGAACCAGATTCATC at -101 (score 5.6)
  blr2167 (BBta_3267): putative short chain dehydrogenase/reductase
  tktA (BBta_3268): Transketolase, N-terminal section (EC 2.2.1.1)
  tktB (BBta_3269): Transketolase, C-terminal section (EC 2.2.1.1)
  blr2170 (BBta_3270): putative TRAP-type C4-dicarboxylate transport system, periplasmic component
  blr2171 (BBta_3271): TRAP-type C4-dicarboxylate transport system, large permease component
  BBta_3272: Ribose ABC transport system, ATP-binding protein RbsA (TC 3.A.1.2.1)
  BBta_3273: Probable ABC transporter permease protein y4mJ
  BBta_3274: Probable ABC transporter periplasmic-binding protein y4mI precursor
  BBta_3275: Uncharacterized protein y4mH
Operon bll2166
  Site: GATGAATCTGGTTCACT at -23 (score 5.6)
  bll2166 (BBta_3266): Transcriptional regulator, LysR family
